Pathway figure: TOL metabolic and regulatory network drawn using SBOL Visual 2
Paper: Communicating Structure and Function in Synthetic Biology Diagrams. Jacob Beal, et al. ACS Synth Biol. ;8(8):1818-1825. PMC8023477, F6

Caption: The TOL metabolic and regulatory network drawn using SBOL Visual 2. (a) Structure of the TOL network of Pseudomonas putida with focus on the two master regulators, XylR and XylS, along with their cognate expression (Pr:XylR and Ps:XylS) and activation (m-xylene and 3MBz) systems. Modules are used to abstract away specifics of the upper and meta pathways. (b) Detail of meta pathway where the XylS’ target, promoter Pm, is explicitly drawn. Pm’s downstream operon is abstracted using a composite glyph. (c) Regulatory circuit from Goni-Moreno et al. inserted into the chromosome (at the attTn7 site) using components of the TOL network. For all panels, structural formulae of small molecules (i.e., m-xylene, 3MBz and acetate) do not follow SBOL Visual glyphs.
